S-adenosyl-L-methionine biosynthesis in Picea sitchensis (Sitka spruce) (Pinus sitchensis)

Class: Amino-acid biosynthesis

Sub-pathway: S-adenosyl-L-methionine from L-methionine
Step 1 of 1: S-adenosylmethionine synthase 1, gene METK1, UniProt A9NUH8, EC 2.5.1.6
  L-methionine + ATP + H2O = S-adenosyl-L-methionine + phosphate + diphosphate [RHEA:21080]
  Cofactors: Mn(2+), Mg(2+), Co(2+), K(+)
  Location: Cytoplasm
  Evidence for the pathway: by similarity
Step 1 of 1: S-adenosylmethionine synthase 2, gene METK2, UniProt A9NYY0, EC 2.5.1.6
  L-methionine + ATP + H2O = S-adenosyl-L-methionine + phosphate + diphosphate [RHEA:21080]
  Cofactors: Mn(2+), Mg(2+), Co(2+), K(+)
  Location: Cytoplasm
  Function: Catalyzes the formation of S-adenosylmethionine from methionine and ATP. The reaction comprises two steps that are both catalyzed by the same enzyme: formation of S-adenosylmethionine (AdoMet) and triphosphate, and subsequent hydrolysis of the triphosphate.
  Evidence for the pathway: by similarity
Step 1 of 1: S-adenosylmethionine synthase 3, gene METK3, UniProt A9P2P4, EC 2.5.1.6
  L-methionine + ATP + H2O = S-adenosyl-L-methionine + phosphate + diphosphate [RHEA:21080]
  Cofactors: Mn(2+), Mg(2+), Co(2+), K(+)
  Location: Cytoplasm
  Function: Catalyzes the formation of S-adenosylmethionine from methionine and ATP. The reaction comprises two steps that are both catalyzed by the same enzyme: formation of S-adenosylmethionine (AdoMet) and triphosphate, and subsequent hydrolysis of the triphosphate.
  Evidence for the pathway: by similarity
